Regulog: FruR - Oceanospirillales/Alteromonadales
Species: Oceanospirillales/Alteromonadales
Database: RegPrecise 3
Biological process: Fructose utilization
Effector: Fructose-1-phosphate; Fructose-1,6-diphosphate
Regulator family: LacI
Regulator type: Transcription factor
Regulation mode: repressor
Genomes: Chromohalobacter salexigens DSM 3043 (10 genes); Reinekea sp. MED297 (4 genes)
Most common sites: ACGCTGATTCGATTCAGCAC, GAGCTGAATCGTGTCATGCC, GGGCTGAATCGTGTCAGCTA, AAGCTGACACGATTCATCCA, TAGCTGACACGATTCAGCCC, ATACTGAAACGGTTCAGCAG

Regulated gene orthologs, most conserved first:
- fruR (Fructose operon transcriptional regulator FruR, LacI family): 2 of 2 genomes (Csal_2649, MED297_11620)
- fruB (Phosphoenolpyruvate-protein phosphotransferase of PTS system (EC 2.7.3.9) / Fructose-specific phosphocarrier protein HPr (EC 2.7.1.69) / PTS system, fructose-specific IIA component (EC 2.7.1.69)): 2 of 2 genomes (Csal_2648, MED297_11615)
- fruK (1-phosphofructokinase (EC 2.7.1.56)): 2 of 2 genomes (Csal_2647, MED297_11610)
- fruA (PTS system, fructose-specific IIB component (EC 2.7.1.69) / PTS system, fructose-specific IIC component (EC 2.7.1.69)): 2 of 2 genomes (Csal_2646, MED297_11605)
- COG2814 (Sugar MFS transporter, AraJ family): 1 of 2 genomes (Csal_0500)
- gap (NAD-dependent glyceraldehyde-3-phosphate dehydrogenase (EC 1.2.1.12)): 1 of 2 genomes (Csal_0372)
- pgk (Phosphoglycerate kinase (EC 2.7.2.3)): 1 of 2 genomes (Csal_0371)
- fba (Fructose-bisphosphate aldolase class II (EC 4.1.2.13)): 1 of 2 genomes (Csal_0370)
- pgi (Glucose-6-phosphate isomerase (EC 5.3.1.9)): 1 of 2 genomes (Csal_0932)
- pfkB (Fructokinase (EC 2.7.1.4)): 1 of 2 genomes (Csal_0931)
